gentamicin A2e (cpd24220) in ModelSEED biochemistry

formula C18H37N3O11, charge 2, mass 469.0; SMILES CC(O)[C@H]1O[C@H](O[C@H]2[C@H](O)[C@@H](O[C@H]3OC[C@@H](O)[C@H](O)[C@H]3O)[C@H]([NH3+])C[C@@H]2[NH3+])[C@H](N)[C@@H](O)[C@@H]1O; InChIKey AMZLXMARJVOBPW-ZMIZJJJXSA-P

Synonyms: gentamycin A2e

MetaCyc CPD-14208

Formed in:
- H2O [inside] + ATP [inside] + gentamicin A2e [inside] => ADP [inside] + Phosphate [inside] + H+ [inside] + gentamicin A2e [outside] (rxn18824, EC 3.6.3.44)